Left side:
- vitamin D2: CHEBI:28934; formula C28H44O, charge 0; SMILES C=C1CC[C@H](O)C/C1=C/C=C1\CCC[C@]2(C)[C@@H]([C@H](C)/C=C/[C@H](C)C(C)C)CC[C@@H]12
- reduced [NADPH--hemoprotein reductase]: GENERIC:11964; reactive part FMNH2 (CHEBI:57618)
- O2 [dioxygen]: CHEBI:15379; formula O2, charge 0; SMILES O=O
Right side:
- 25-hydroxyvitamin D2: CHEBI:86319; formula C28H44O2, charge 0; SMILES C=C1CC[C@H](O)C/C1=C/C=C1\CCC[C@]2(C)[C@@H]([C@H](C)/C=C/[C@H](C)C(C)(C)O)CC[C@@H]12
- oxidized [NADPH--hemoprotein reductase]: GENERIC:11965; reactive part FMN (CHEBI:58210)
- H2O [water]: CHEBI:15377; formula H2O, charge 0; SMILES O
- H(+) [hydron]: CHEBI:15378; formula H, charge 1; SMILES [H+]
Reaction SMILES (left to right): [H][C@@]12CC[C@]([H])([C@H](C)/C=C/[C@H](C)C(C)C)[C@@]1(C)CCC/C2=C\C=C1\C[C@@H](O)CCC1=C.CC1=C(C)C=C2C(=C1)NC1=C(NC(=O)NC1=O)N2C[C@H](O)[C@H](O)[C@H](O)COP(=O)([O-])[O-].O=O>>[H][C@@]12CC[C@]([H])([C@H](C)/C=C/[C@H](C)C(C)(C)O)[C@@]1(C)CCC/C2=C\C=C1\C[C@@H](O)CCC1=C.CC1=C(C)C=C2C(=C1)/N=C1/C(=O)[N-]C(=O)N=C1N2C[C@H](O)[C@H](O)[C@H](O)COP(=O)([O-])[O-].[H]O[H].[H+]
Status: approved, chemically balanced.

Enzymes curated in Swiss-Prot (2 proteins, 2 organisms):
- Homo sapiens (Human): CYP2R1, Vitamin D 25-hydroxylase (Q6VVX0; physiological direction left-to-right; experimental; PMID:15465040, PMID:18511070)
- Mus musculus (Mouse): Cyp2r1, Vitamin D 25-hydroxylase (Q6VVW9; physiological direction left-to-right; by similarity)

Literature: PMID:15465040

These participants make up RHEA:46580: vitamin D2 + reduced [NADPH--hemoprotein reductase] + O2 = 25-hydroxyvitamin D2 + oxidized [NADPH--hemoprotein reductase] + H2O + H(+)
